HACL1: pathway-derived functional interactions
Reactome functional interaction network. Organism: Homo sapiens.

HACL1 is functionally linked, without direction, to [same complex, shared input] PEX10, PEX12, PEX13, PEX14, PEX2, PEX5.